Reaction: H(+) (MNXM1) + 16alpha-hydroxyestrone (MNXM3794) + NADPH (MNXM738702) = 16alpha,17beta-estriol (MNXM2673) + NADP(+) (MNXM5)
Mass and charge balanced.
Compounds:
- H(+) (MNXM1; mnx:PROTON), H, charge 1, SMILES [H+]
- 16alpha-hydroxyestrone (MNXM3794; chebi:776), C18H22O3, charge 0, SMILES C[C@]12CC[C@@H]3C4=C(C=C(O)C=C4)CC[C@H]3[C@@H]1C[C@@H](O)C2=O
- NADPH (MNXM738702; chebi:57783), C21H26N7O17P3, charge -4, SMILES NC(=O)C1=CN([C@@H]2O[C@H](COP(=O)([O-])OP(=O)([O-])OC[C@H]3O[C@@H](N4C=NC5=C4N=CN=C5N)[C@H](OP(=O)([O-])[O-])[C@@H]3O)[C@@H](O)[C@H]2O)C=CC1
- 16alpha,17beta-estriol (MNXM2673; chebi:27974), C18H24O3, charge 0, SMILES C[C@]12CC[C@@H]3C4=C(C=C(O)C=C4)CC[C@H]3[C@@H]1C[C@@H](O)[C@@H]2O
- NADP(+) (MNXM5; chebi:58349), C21H25N7O17P3, charge -3, SMILES NC(=O)C1=CC=C[N+]([C@@H]2O[C@H](COP(=O)([O-])OP(=O)([O-])OC[C@H]3O[C@@H](N4C=NC5=C4N=CN=C5N)[C@H](OP(=O)([O-])[O-])[C@@H]3O)[C@@H](O)[C@H]2O)=C1

The same reaction in each source database:
- KEGG: Estriol + NADP+ <=> 16alpha-Hydroxyestrone + NADPH + H+
- ModelSEED: NADP + Estriol = NADPH + H+ + 16alpha-Hydroxyestrone

Names: estriol:NADP+ 17-oxidoreductase; Estriol:NADP+ 17-oxidoreductase; R04682; 17beta-estradiol 17-dehydrogenase
EC numbers: 1.1.1.62 (17beta-estradiol 17-dehydrogenase)
Source identifiers: KEGG R04682, ModelSEED rxn03201
MetaNetX MNXR109042
